Organism: Homo sapiens
Modification: phosphorylation

Substrates and sites (the sources may list a subunit or partner of the modifying enzyme):
ABCG2: Thr362 [PhosphoSite, REACH, RLIMS-P, SIGNOR, Sparser; PMID 18056989, 21118091, 22098950, 22248732, 23261525, 25810011, 27596051]
AR: Ser215 [PhosphoSite, REACH, SIGNOR, Sparser; PMID 22986532, 24424504, 34697370]; Thr851 [PhosphoSite]
BAD: Ser75 [HPRD, KEA, PhosphoSite, REACH, RLIMS-P, SIGNOR, Sparser, phosphoELM; PMID 16403219, 10521512, 10837486, 10880354, 12897128, 15037618, 15226424, 15972258, 9381178, 19483729, 20696142, 20919829, 21062737, 21187157, 21802138, 22986532, 23899906, 23988451, 24040307, 25538080, 25744718, 26508734, 26643319, 27596051, 28314095, 30154155]; Ser99 [HPRD, KEA, PhosphoSite, RLIMS-P, SIGNOR, Sparser, phosphoELM; PMID 18669648, 19664994, 9381178, 9651683, 11020382, 11577096, 15037618, 16044149, 16403219]; Ser118 [HPRD, KEA, PhosphoSite, RLIMS-P, SIGNOR, Sparser, phosphoELM; PMID 10837486, 10949026, 18669648, 18707149, 20166139, 16403219]
CAPZA1: Ser106 [PhosphoSite]; Ser126 [PhosphoSite]
CAPZB: Thr186 [PhosphoSite]; Ser192 [PhosphoSite]; Ser226 [PhosphoSite]
CBX8: Ser196 [PhosphoSite, REACH, Sparser; PMID 34253692]
CDC25A: Ser116 [HPRD, KEA, PhosphoSite, phosphoELM; PMID 12411508, 19413330]
CDKN1A: Thr145 [HPRD, KEA, PhosphoSite, REACH, RLIMS-P, SIGNOR, Sparser, phosphoELM; PMID 12431783, 11756412, 15001356, 17855660, 20307683, 20647331, 25121590, 25749412, 29467592]; Ser146 [HPRD, PhosphoSite, REACH, SIGNOR, Sparser, phosphoELM; PMID 20307683, 20647331, 31575057, 17855660]
CDKN1B: Thr157 [HPRD, PhosphoSite, SIGNOR, phosphoELM; PMID 18593906]; Thr198 [HPRD, PhosphoSite, REACH, SIGNOR, Sparser, phosphoELM; PMID 18593906, 21062737]
CXCR4: Ser339 [PhosphoSite, REACH, RLIMS-P, SIGNOR; PMID 19687226, 23360755, 23817178, 26075720, 29665227]; Ser343 [PhosphoSite, phosphoELM]
DEPDC5: Ser1530 [PhosphoSite, REACH, Sparser]
DNM1L: Ser637 [PhosphoSite, REACH, Sparser; PMID 25659608, 26915632, 29301836]
EPAS1: Ser435 [PhosphoSite, SIGNOR; PMID 34211090]
FLT3: Tyr591 [REACH, RLIMS-P, SIGNOR; PMID 24040307]
FOXO3: Thr32 [HPRD, PhosphoSite, REACH, SIGNOR, phosphoELM; PMID 18593906, 26279144]; Ser253 [HPRD, PhosphoSite, REACH, SIGNOR, phosphoELM; PMID 18593906, 26279144]
FOXP3: Ser422 [PhosphoSite, REACH, RLIMS-P, Sparser; PMID 25096571, 26441996, 26934497, 29093649, 31855573, 33912156]
H3C3: Ser11 [PhosphoSite, SIGNOR; PMID 17643117]
HBP1: Ser372 [PhosphoSite, SIGNOR; PMID 28348080]; Ser380 [PhosphoSite, SIGNOR; PMID 28348080]
HIF1A: Thr455 [PhosphoSite, SIGNOR, Sparser; PMID 34211090]
IRS1: Ser1101 [PhosphoSite, REACH, Sparser; PMID 26956053]
IRS2: Ser1149 [PhosphoSite]
MAP3K5: Ser83 [HPRD, PhosphoSite, REACH, RLIMS-P, SIGNOR, Sparser, dbPTM, phosphoELM; PMID 19749799, 25749412, 26912789, 11154276, 12697749]
MARK3: Thr90 [PhosphoSite, SIGNOR; PMID 15319445]; Thr95 [KEA, PhosphoSite, SIGNOR; PMID 15319445]; Ser96 [KEA, PhosphoSite, SIGNOR; PMID 15319445]
MDM2: Ser166 [PhosphoSite, SIGNOR; PMID 18467333]; Ser172 [HPRD, PhosphoSite, phosphoELM]; Ser186 [PhosphoSite, SIGNOR; PMID 18467333]; Ser192 [HPRD, PhosphoSite, phosphoELM]
MYC: Ser293 [PhosphoSite]
NDRG1: Ser330 [PhosphoSite, REACH, SIGNOR, Sparser; PMID 33398037]
NFATC1: Ser151 [PhosphoSite, SIGNOR; PMID 31730483]; Ser153 [PhosphoSite, SIGNOR; PMID 31730483]; Thr154 [PhosphoSite, SIGNOR; PMID 31730483]; Ser245 [PhosphoSite, SIGNOR; PMID 31730483]; Ser256 [PhosphoSite, SIGNOR; PMID 31730483]; Ser257 [PhosphoSite, SIGNOR; PMID 31730483]; Ser269 [PhosphoSite, SIGNOR; PMID 31730483]; Ser278 [PhosphoSite]; Ser335 [PhosphoSite, SIGNOR; PMID 31730483]; Thr338 [PhosphoSite, SIGNOR; PMID 31730483]; Thr339 [PhosphoSite, SIGNOR; PMID 31730483]
NKX3-1: Thr89 [PhosphoSite]; Ser185 [PhosphoSite, Sparser; PMID 34066036]; Ser186 [PhosphoSite, Sparser; PMID 34066036]; Ser195 [PhosphoSite]; Ser196 [PhosphoSite]
NOS3: Ser633 [PhosphoSite]
[this protein]: Ser95 [KEA; PMID 9099695]; Ser280 [KEA; PMID 9099695]; Thr295 [KEA; PMID 9099695]
PLK1: Thr210 [REACH, SIGNOR, Sparser; PMID 24771642]
POU5F1: Ser288 [PhosphoSite]; Ser289 [PhosphoSite]
PSMD2: Ser361 [PhosphoSite, SIGNOR; PMID 31843888]
RELA: Ser276 [HPRD, PhosphoSite, REACH, RLIMS-P, SIGNOR, Sparser, phosphoELM; PMID 19911008, 22216091]
RP9: Ser212 [SIGNOR; PMID 10931201]; Ser214 [SIGNOR; PMID 10931201]
RUNX3: Ser149 [PhosphoSite]; Thr151 [PhosphoSite]; Thr153 [PhosphoSite]; Thr155 [PhosphoSite]; Ser163 [PhosphoSite]; Thr165 [PhosphoSite]; Thr167 [PhosphoSite]; Thr169 [PhosphoSite]
SKP2: Ser64 [HPRD, PhosphoSite, REACH, SIGNOR, Sparser, phosphoELM; PMID 20663873, 23226679, 23807222]; Ser72 [PhosphoSite, SIGNOR, Sparser; PMID 20663873, 23807222, 28446188]; Thr417 [PhosphoSite, SIGNOR; PMID 20663873]
STAT5B: Ser731 [PhosphoSite]
UHRF1: Ser311 [PhosphoSite]
YWHAZ: Ser64 [SIGNOR; PMID 34697370]

Enzyme: PIM1
Protein name: Serine/threonine-protein kinase pim-1